Possible Homo sapiens genes, matched automatically to the figure's text: TH, DCC, RHOA, CDC42, FYN, HRAS, RGS3, ROBO2, ROBO1, FES, NRP1, RND1, RHOD, INE2, PTAFR, PRLHR, GNRHR, MNRI, LPA, TSHR, SCTR, LTB4R, OXTR, GHR, LEPR, LEP, TACR2, PRL, PRLR

Caption: The KEGG pathway enrichment analysis revealed two significantly enriched pathways with the following maps. (A) axon guidance (p = 6.274e-03; Dcc, Eph5a, Plxnb1, Plxnb3 and Srgap3); and (B) neuroactive ligand-receptor interaction (p = 1.834e−02; Adcyap1r1, Gabbr1, Grin3a, Grm3 and Lpar4). In each map the upregulated genes are depicted in red.
Paper: A Global Transcriptome Analysis Reveals Molecular Hallmarks of Neural Stem Cell Death, Survival, and Differentiation in Response to Partial FGF-2 and EGF Deprivation. Vanesa Nieto-Estévez, et al. PLoS One. 2013;8(1):e53594. PMC3538603, Figure 8
Pathway figure: Neural Stem Cell Death, Survival, and Differentiation in Response to Partial FGF-2 and EGF Deprivation.
